ergothioneine biosynthesis I (bacteria)

Source: MetaCyc pathway diagram

Processes:
1. cys + glu + ATP => γ-L-glutamyl-L-cysteine + H+ + ADP + phosphate
   catalysed by: glutamate--cysteine ligase (glutamate--cysteine ligase catalytic subunit, glutamate--cysteine ligase regulatory subunit) (inhibited by glutathione); gamma-glutamylcysteine synthetase; glutamate--cysteine ligase (Glutamate--cysteine ligase catalytic subunit, Glutamate--cysteine ligase regulatory subunit) (inhibited by glutathione, buthionine sulfoximine, cystamine); At4g23100 [chloroplast] (needs or is activated by cystamine [chloroplast]) (inhibited by glutathione [chloroplast], buthionine sulfoximine [chloroplast]); EgtA (inhibited by buthionine sulfoximine); GshA (needs or is activated by Mg2+) (inhibited by glutathione, buthionine sulfoximine)
2. his + 3 SAM => 3 SAH + 3 H+ + hercynine
   catalysed by: EgtD; NCU04343
3. hercynine + γ-L-glutamyl-L-cysteine + O2 => γ-L-glutamyl-S-(hercyn-2-yl)-L-cysteine S-oxide + H2O
   catalysed by: EgtB
4. γ-L-glutamyl-S-(hercyn-2-yl)-L-cysteine S-oxide + H2O => S-(hercyn-2-yl)-L-cysteine S-oxide + glu
   catalysed by: EgtC
5. S-(hercyn-2-yl)-L-cysteine S-oxide + H2O => pyruvate + ammonium + 2-(hydroxysulfanyl)hercynine
   catalysed by: SPBC660.12c; EgtE
6. 2-(hydroxysulfanyl)hercynine + A(H2) => H2O + A + ergothioneine
7. ergothioneine => ergothioneine (thione form)

Identifier: PWY-7255
